Reaction: 1,2-Diacyl-sn-glycerol(14:0/16:1(9Z)) + Phosphatidylcholine(16:1(9Z)/16:1(9Z)) = 1-16:1(9Z)-2-lysophosphatidylcholine + Triacylglycerol (14:0/16:1(9Z)/16:1(9Z))
Not balanced or not checked.
Compounds:
- 1,2-Diacyl-sn-glycerol(14:0/16:1(9Z)) (MNXM1091499; biggM:12dgr1401619Z)
- Phosphatidylcholine(16:1(9Z)/16:1(9Z)) (MNXM1093732; biggM:pc161)
- 1-16:1(9Z)-2-lysophosphatidylcholine (MNXM1091650; biggM:1agpc161)
- Triacylglycerol (14:0/16:1(9Z)/16:1(9Z)) (MNXM1094160; biggM:tag1401619Z1619Z)

The same reaction in each source database:
- BiGG: 1-16:1(9Z)-2-lysophosphatidylcholine + Triacylglycerol (14:0/16:1(9Z)/16:1(9Z)) = 1,2-Diacyl-sn-glycerol(14:0/16:1(9Z)) + Phosphatidylcholine(16:1(9Z)/16:1(9Z))

Names: Phospholipid: diacylglycerol acyltransferase (14:0/16:1(9Z)/16:1(9Z))

Source identifiers: BiGG PLDAGAT_MYRS_HDE_HDE_PC_3_c
MetaNetX MNXR161726
